Dopamine biosynthesis (Dmel)
GO-CAM causal activity model. Organism: Drosophila melanogaster.

Activities:
1. tyrosine 3-monooxygenase activity, enabled by ple [PMID 10358021]
   L-tyrosine zwitterion => L-dopa zwitterion [PMID 10358021]
   occurs in: cytosol [GO_REF:0000024]
   part of: dopamine biosynthetic process [PMID 19238209]
2. L-dopa decarboxylase activity, enabled by Ddc [PMID 29037755]
   L-dopa zwitterion => dopaminium(1+) [PMID 29037755]
   occurs in: cytosol [GO_REF:0000024]
   part of: dopamine biosynthetic process [PMID 6133219]

Gene products: Ddc, ple